N(tele)-phospho-L-histidyl/L-threonyl-[pyruvate, phosphate dikinase] (cpd42048) in ModelSEED biochemistry

Formed in:
- ATP + Phosphate + L-histidyl/L-threonyl-[pyruvate, phosphate dikinase] <=> PPi + AMP + H+ + N(tele)-phospho-L-histidyl/L-threonyl-[pyruvate, phosphate dikinase] (rxn51773)
- Phosphate + H+ + N(tele)-phospho-L-histidyl/O-phospho-L-threonyl-[pyruvate, phosphate dikinase] <=> PPi + N(tele)-phospho-L-histidyl/L-threonyl-[pyruvate, phosphate dikinase] (rxn51776)
Consumed in:
- Pyruvate + N(tele)-phospho-L-histidyl/L-threonyl-[pyruvate, phosphate dikinase] <=> Phosphoenolpyruvate + L-histidyl/L-threonyl-[pyruvate, phosphate dikinase] (rxn51774)
- ADP + N(tele)-phospho-L-histidyl/L-threonyl-[pyruvate, phosphate dikinase] <=> AMP + H+ + N(tele)-phospho-L-histidyl/O-phospho-L-threonyl-[pyruvate, phosphate dikinase] (rxn51775)